Influenza A Virus Replication Cycle (SBML model, repository soli/trap-spaces-as-siphons) (part 1 of 4)

Publication: PMID 23081726

The replication and life cycle of the influenza virus is governed by an intricate network of intracellular regulatory events during infection, including interactions with an even more complex system of biochemical interactions of the host cell. Computational modeling and systems biology have been successfully employed to further the understanding of various biological systems, however, computational studies of the complexity of intracellular interactions during influenza infection is lacking. In this work, we present the first large-scale dynamical model of the infection and replication cycle of influenza, as well as some of its interactions with the host's signaling machinery. Specifically, we focus on and visualize the dynamics of the internalization and endocytosis of the virus, replication and translation of its genomic components, as well as the assembly of progeny virions. Simulations and analyses of the models dynamics qualitatively reproduced numerous biological phenomena discovered in the laboratory. Finally, comparisons of the dynamics of existing and proposed drugs, our results suggest that a drug targeting PB1:PA would be more efficient than existing Amantadin/Rimantaine or Zanamivir/Oseltamivir.

Compartments: extracellular; cytosol

Species
- HA_SialicAcid_Affinity: symbol S_7; in extracellular; fixed. This is an external node and must be user specified. 'HA_SialicAcid_Affinity' represents the binding ability of cleaved hemagglutinin to its receptor Sialic Acid.
- PB1_Inhibitor: symbol S_17; in extracellular; fixed
- Methyl_Beta_Cyclodextrin: symbol S_31; in extracellular; fixed. Methyl Beta Cyclodextrin (MCD) is a potent lipid microdomain disrupting agent and cholesterol depleting agent [1]. This is an external node and activation must be user specified (ie: amount of MCD added to cells).
- U0126: symbol S_39; in extracellular; fixed
- RTK_Inhibitor: symbol S_102; in extracellular; fixed. 'RTK_Inhibitor' is a generic term for the many types of inhibitors of receptor tyrosine kinase signalling. This is an external node and activation must be user specified (ie: amount of inhibitor added to cells).
- Bisindolylmaleimide_I: symbol S_105; in extracellular; fixed. Bisindolylmaleimide I, highly specific PKC inhibitor of all isoforms. Prevented replication when added during infection, not affect after 2 hours. Virus entry into cell, not receptor binding, inhibited.
- Neuraminidase_inhibitor: symbol S_106; in extracellular; fixed. nullnull
- M2_inhibitor: symbol S_123; in extracellular; fixed
- Viral_Dose: symbol S_126; in extracellular; fixed. Viral_Dose represents the amount of intact influenza A virus particles being introduced into a population of epithelial cells.
- PB1_PA_Interface_Inhibitor: symbol S_128; in extracellular; fixed. The PB1:PA binding site can be blocked by using peptides that block the binding interface [1], [2].
- Wortmannin: symbol S_129; in extracellular; fixed. Wortmannin (PubChem ID 24278777) is a potent and specific PI3K inhibitor [1]. This is an external node and activation must be user specified (ie: amount of wortmannin added).
- pro_vRNP_NA_M1_nuc: symbol S_1; in cytosol; initial 0; levels 0-1. Progeny vRNP is formed in the nucleus. The progeny vRNP consists of NP, PB1, PB2, PA, and vRNA. The vRNP then leaves the nucleus [1].
- par_vRNP_PB2_cyto: symbol S_2; in cytosol; initial 0; levels 0-1. After endocytosis, viral ribonucleoprotein (vRNP) for each gene segment is released into the cytoplasm [1]. This vRNP is from the parental (incoming) influenza A virus. The influenza A genome consists of eight distinct RNA gene segments [2]. The three largest gene segments code for a heterotrimeric polymerase complex of basic (PB1 and PB2) and acidic (PA) subunits. Four
- mRNA_NS1_nuc: symbol S_3; in cytosol; initial 0; levels 0-1. Influenza virus genome segment 8 is transcribed into two separate mRNAs that code for two polypeptides, NS1 and NS2 [1],[2]. Once within the nucleus, the RNA dependent polymerase begins both transcription and replication trough mRNA and
- NS1_cyto: symbol S_4; in cytosol; initial 0; levels 0-1. Newly synthesized hemagglutinin in the cellular cytoplasm.
- mRNA_PA_cyto: symbol S_5; in cytosol; initial 0; levels 0-1. HA mRNA localized in cytoplasm. Export of viral mRNA is thought to be mediated by hnRNP proteins that function as nuclear export signals NES. hnRNP NESs can be overridden by nuclear retention signals NRSs. Nuclear export of cellular mRNA but not viral mRNA is selectively inhibited thought the NS1 protein; not much is known about the mechanism of nuclear export of viral mRNA and hence not emphasized in the model [1].
- mRNA_NP_nuc: symbol S_6; in cytosol; initial 0; levels 0-1. Once within the nucleus, the RNA dependent polymerase begins both transcription and replication trough mRNA and cRNA formation, respectively. For further information see [1]. Viral mRNA is capped and polyadenylated (contains methylated 5’ guanosine residue and polyadenylic acid at 3’ end, respectively).
- mRNA_PA_nuc: symbol S_8; in cytosol; initial 0; levels 0-1. Once within the nucleus, the RNA dependent polymerase begins both transcription and replication trough mRNA and cRNA formation, respectively. For further information see [1]. Viral mRNA is capped and polyadenylated (contains methylated 5’ guanosine residue and polyadenylic acid at 3’ end, respectively).
- cRNA_HA: symbol S_9; in cytosol; initial 0; levels 0-1. Once within the nucleus, the RNA dependent polymerase (temp_vRNP) begins both transcription and replication trough mRNA and cRNA formation, respectively. cRNA is quickly degraded by host proteases unless stabilized by the polymerase subunit and NP [1].
- pro_vRNP_NS_M1_nuc: symbol S_10; in cytosol; initial 0; levels 0-1. Progeny vRNP is formed in the nucleus. The progeny vRNP consists of NP, PB1, PB2, PA, and vRNA. The vRNP then leaves the nucleus [1].
- cRNP_M: symbol S_11; in cytosol; initial 0; levels 0-1. cRNP is the ribonucleoprotein encapsulating the complementary viral RNA. The ribonucleoprotein consists of the heterotrimeric polymerase subunit consisting of PB1, PB2, and PA. Stabilization of replication is stabilized by an intermediate cRNP [1]. The negative sense vRNA is copied to positive sense c
- vRNA_NA: symbol S_12; in cytosol; initial 0; levels 0-1. Influenza is a negative sense RNA virus and thus requires an intermediate positive sense complementary RNA strand (cRNA) before replicating its genome [1],
- mRNA_NA_nuc: symbol S_13; in cytosol; initial 0; levels 0-1. Once within the nucleus, the RNA dependent polymerase begins both transcription and replication trough mRNA and cRNA formation, respectively. For further information see [1]. Viral mRNA is capped and polyadenylated (contains methylated 5’ guanosine residue and polyadenylic acid at 3’ end, respectively).
- par_vRNP_M_cyto: symbol S_14; in cytosol; initial 0; levels 0-1. After endocytosis, viral ribonucleoprotein (vRNP) for each gene segment is released into the cytoplasm [1]. This vRNP is from the parental (incoming) influenza A virus. The influenza A genome consists of eight distinct RNA gene segments [2]. The three largest gene segments code for a heterotrimeric polymerase complex of basic (PB1 and PB2) and acidic (PA) subunits. Fourth, fifth, and sixth gene segments code for HA, NP, and NA, respectively.
- mRNA_M1_cyto: symbol S_15; in cytosol; initial 0; levels 0-1. HA mRNA localized in cytoplasm. Export of viral mRNA is thought to be mediated by hnRNP proteins that function as nuclear export signals NES. hnRNP NESs can be overridden by nuclear retention signals NRSs. Nuclear export of cellular mRNA but not viral mRNA is selectively inhibited thought the NS1 protein; not much is known about the mechanism of nuclear export of viral mRNA and hence not emphasized in the model [1].
- PB1_PA_nuc: symbol S_16; in cytosol; initial 0; levels 0-1. PB1 and PA form a dimer in the cytoplasm and is imported into the nucleus separately from PB2. Once in the nucleus the PB1/PA dimer associated with PB2 to form the trimeric polymerase
- pro_vRNP_M_M1_cyto: symbol S_18; in cytosol; initial 0; levels 0-1. Progeny vRNP are exported into the cytoplasm after being formed in the nucleus [1], [4]. This is mediated by NS2 and an NS2 cellular factor regulated by ERK [2].[3].
- mRNA_PB1_cyto: symbol S_19; in cytosol; initial 0; levels 0-1. HA mRNA localized in cytoplasm. Export of viral mRNA is thought to be mediated by hnRNP proteins that function as nuclear export signals NES. hnRNP NESs can be overridden by nuclear retention signals NRSs. Nuclear export of cellular mRNA but not viral mRNA is selectively inhibited thought the NS1 protein; not much is known about the mechanism of nuclear export of viral mRNA and hence not emphasized in the model [1].
- mRNA_HA_cyto: symbol S_20; in cytosol; initial 0; levels 0-1. HA mRNA localized in cytoplasm. Export of viral mRNA is thought to be mediated by hnRNP proteins that function as nuclear export signals NES. hnRNP NESs can be overridden by nuclear retention signals NRSs. Nuclear export of cellular mRNA but not viral mRNA is selectively inhibited thought the NS1 protein; not much is known about the mechanism of nuclear export of viral mRNA and hence not emphasized in the model [1].
- vRNA_NP: symbol S_21; in cytosol; initial 0; levels 0-1. Influenza is a negative sense RNA virus and thus requires an intermediate positive sense complementary RNA strand (cRNA) before replicating its genome [1],
- mRNA_PB1_nuc: symbol S_22; in cytosol; initial 0; levels 0-1. Once within the nucleus, the RNA dependent polymerase begins both transcription and replication trough mRNA and cRNA formation, respectively. For further information see [1]. Viral mRNA is capped and polyadenylated (contains methylated 5’ guanosine residue and polyadenylic acid at 3’ end, respectively).
- pro_vRNP_PB1_M1_nuc: symbol S_23; in cytosol; initial 0; levels 0-1. Progeny vRNP is formed in the nucleus. The progeny vRNP consists of NP, PB1, PB2, PA, and vRNA. The vRNP then leaves the nucleus [1].
- vRNA_M_M1: symbol S_24; in cytosol; initial 0; levels 0-1. M1 appears to play a role in the binding of progeny vRNA with NP in the nucleus to form nucleocapsids. Both M1
- Raf: symbol S_25; in cytosol; initial 0; levels 0-1. Zinc fingers and homeoboxes 2 [Homosapiens (human)] Uniprot ID: P04049
- cRNP_PA: symbol S_26; in cytosol; initial 0; levels 0-1. cRNP is the ribonucleoprotein encapsulating the complementary viral RNA. The ribonucleoprotein consists of the heterotrimeric polymerase subunit consisting of PB1, PB2, and PA. Stabilization of replication is stabilized by an intermediate cRNP [1]. The negative sense vRNA is copied to positive sense c
- M1_cyto: symbol S_27; in cytosol; initial 0; levels 0-1. Newly synthesized matrix protein 1 in the cellular cytoplasm.
- M1_nuc: symbol S_28; in cytosol; initial 0; levels 0-1. M1 from the cytoplasm enter the nucleus. M1 appears to play a role in the binding of progeny vRNA with NP in the nucleus to form nucleocapsids. Both M1 and NP bind to ssRNA (vRNA) but at different stoichiometric values: 1NP:20 nucleotides versus 1M1:200 nucleotides; M1:vRNA complexes are more stable. M1 may serve as a switch mechanism from replication to assembly – at low vRNA concentrations M1:M1 aggregation is favored, at high vRNA concentrat
- PIP3: symbol S_29; in cytosol; initial 0; levels 0-1
- cRNP_NS: symbol S_30; in cytosol; initial 0; levels 0-1. cRNP is the ribonucleoprotein encapsulating the complementary viral RNA. The ribonucleoprotein consists of the heterotrimeric polymerase subunit consisting of PB1, PB2, and PA. Stabilization of replication is stabilized by an intermediate cRNP [1]. The negative sense vRNA is copied to positive sense c
- mRNA_PB2_cyto: symbol S_32; in cytosol; initial 0; levels 0-1. HA mRNA localized in cytoplasm. Export of viral mRNA is thought to be mediated by hnRNP proteins that function as nuclear export signals NES. hnRNP NESs can be overridden by nuclear retention signals NRSs. Nuclear export of cellular mRNA but not viral mRNA is selectively inhibited thought the NS1 protein; not much is known about the mechanism of nuclear export of viral mRNA and hence not emphasized in the model [1].
- par_vRNP_NS_cyto: symbol S_33; in cytosol; initial 0; levels 0-1. After endocytosis, viral ribonucleoprotein (vRNP) for each gene segment is released into the cytoplasm [1]. This vRNP is from the parental (incoming) influenza A virus. The influenza A genome consists of eight distinct RNA gene segments [2]. The three largest gene segments code for a heterotrimeric polymerase complex of basic (PB1 and PB2) and acidic (PA) subunits. Fourth, fifth, and sixth gene segments code for HA, NP, and NA, respectively.
- NP_cyto: symbol S_34; in cytosol; initial 0; levels 0-1. mRNA is translated in the cytoplasm by host ribosomes.
- cRNA_NS: symbol S_35; in cytosol; initial 0; levels 0-1. Once within the nucleus, the RNA dependent polymerase (temp_vRNP) begins both transcription and replication trough mRNA and cRNA formation, respectively. cRNA is quickly degraded by host proteases unless stabilized by the polymerase subunit and NP [1].
- HA_cyto: symbol S_36; in cytosol; initial 0; levels 0-1. Newly synthesized hemagglutinin in the cellular cytoplasm.
- cRNA_PB2: symbol S_37; in cytosol; initial 0; levels 0-1. Once within the nucleus, the RNA dependent polymerase (temp_vRNP) begins both transcription and replication trough mRNA and cRNA formation, respectively. cRNA is quickly degraded by host proteases unless stabilized by the polymerase subunit and NP [1].
- IVA_ME: symbol S_38; in cytosol; initial 0; levels 0-1. The EE proceed to form an intermediate maturing endosome (ME) and subsequent late endosome (LE), Rab5/ESCRT and Rab5/Rab7/LAMP-1 respectively.
- cRNP_PB1: symbol S_40; in cytosol; initial 0; levels 0-1. cRNP is the ribonucleoprotein encapsulating the complementary viral RNA. The ribonucleoprotein consists of the heterotrimeric polymerase subunit consisting of PB1, PB2, and PA. Stabilization of replication is stabilized by an intermediate cRNP [1]. The negative sense vRNA is copied to positive sense c
- vRNA_NS: symbol S_41; in cytosol; initial 0; levels 0-1. Influenza is a negative sense RNA virus and thus requires an intermediate positive sense complementary RNA strand (cRNA) before replicating its genome [1],
- vRNA_NP_M1: symbol S_42; in cytosol; initial 0; levels 0-1. M1 appears to play a role in the binding of progeny vRNA with NP in the nucleus to form nucleocapsids. Both M1
- vRNA_M: symbol S_43; in cytosol; initial 0; levels 0-1. Influenza is a negative sense RNA virus and thus requires an intermediate positive sense complementary RNA strand (cRNA) before replicating its genome [1],
- vRNA_HA: symbol S_44; in cytosol; initial 0; levels 0-1. Influenza is a negative sense RNA virus and thus requires an intermediate positive sense complementary RNA strand (cRNA) before replicating its genome [1],
- par_vRNP_PA_cyto: symbol S_45; in cytosol; initial 0; levels 0-1. After endocytosis, viral ribonucleoprotein (vRNP) for each gene segment is released into the cytoplasm [1]. This vRNP is from the parental (incoming) influenza A virus. The influenza A genome consists of eight distinct RNA gene segments [2]. The three largest gene segments code for a heterotrimeric polymerase complex of basic (PB1 and PB2) and acidic (PA) subunits. Fourth, fifth, and sixth gene segments code for HA, NP, and NA, respectively.
- ERK: symbol S_46; in cytosol; initial 0; levels 0-1. mitogen-activated protein kinase Mitogen-activated protein kinase 1 UniProt ID: P28482
- vRNA_NA_M1: symbol S_47; in cytosol; initial 0; levels 0-1. M1 appears to play a role in the binding of progeny vRNA with NP in the nucleus to form nucleocapsids. Both M1 and
- temp_vRNP_HA_nuc: symbol S_48; in cytosol; initial 0; levels 0-1. Template vRNP is responsible for transcription/replication. Incoming (as well as newly synthesized) vRNPs can serve as the template vRNP. Transcription and replication of RNA take place in the nucleus [4] at fixed sites [3]. Both transcription and replication is driven by the heterotrimeric RNA-dependent RNA polymerase complex of proteins PA, PB1, and PB2 [5]. Absence of any subunit were completely negative for mRNA or cRNA accumulation indicating a requirement of all three subunits for efficient transcription and replication [6]. PB1 is the catalytically active polymerase that synthes
- pro_vRNP_PA_M1_nuc: symbol S_49; in cytosol; initial 0; levels 0-1. Progeny vRNP is formed in the nucleus. The progeny vRNP consists of NP, PB1, PB2, PA, and vRNA. The vRNP then leaves the nucleus [1].
- IVA_SialicAcid_CCP: symbol S_50; in cytosol; initial 0; levels 0-1.
- IVA_LE: symbol S_51; in cytosol; initial 0; levels 0-1.
- PKC: symbol S_52; in cytosol; initial 0; levels 0-1. The protein kinase c family consists of 15 isozymes in humans [49]. Protein Kinase C alpha Uniprot ID: P17252 Gene Name: PRKCA Gene ID:5578